# References for The AcrZ RND auxiliary subunit (AcrZ) Family (TC 8.A.50)

Du D., van Veen HW. and Luisi BF. (2015). Assembly and operation of bacterial tripartite multidrug efflux pumps. Trends Microbiol. 23(5):311-9.
Du, D., A. Neuberger, M.W. Orr, C.E. Newman, P.C. Hsu, F. Samsudin, A. Szewczak-Harris, L.M. Ramos, M. Debela, S. Khalid, G. Storz, and B.F. Luisi. (2020). Interactions of a Bacterial RND Transporter with a Transmembrane Small Protein in a Lipid Environment. Structure. [Epub: Ahead of Print]
Hobbs, E.C., X. Yin, B.J. Paul, J.L. Astarita, and G. Storz. (2012). Conserved small protein associates with the multidrug efflux pump AcrB and differentially affects antibiotic resistance. Proc. Natl. Acad. Sci. USA 109: 16696-16701.